Relations between molecules in a Homo sapiens pathway from PathBank.
Pathway Commons derived these pairs by rule from the database's reactions. Any PMIDs belong to those reactions, and may not test the pair.

- Each of ABCC8, KCND2, KCNE2, KCNH2, KCNIP2 catalyses a step that precedes the step catalysed by ATP1A1, ATP1A2, ATP1A3, ATP1A4, ATP1B1, ATP1B2, ATP1B3, FXYD2 [PMID 2430951, 2477373, 2559024, 2838329, 8798450, 8918259 and 64 more].
- ALG10B catalyses a step that precedes the step catalysed by ATP1A1, ATP1A2, ATP1A3, ATP1A4, ATP1B1, ATP1B2, ATP1B3, FXYD2.
- Each of ATP1A1, ATP1A2, ATP1A3, ATP1A4, ATP1B1, ATP1B2, ATP1B3, FXYD2 catalyses a step that precedes the step catalysed by CHRNA4, CHRNB2, SCN10A, SCN1B, SCN5A [PMID 1309946, 1325650, 2430951, 2477373, 2559024, 2838329 and 51 more]; SNTA1, SNTB1, SNTB2.
- Each of CHRNA4, CHRNB2 catalyses a step that precedes the step catalysed by ATP1A1, ATP1A2, ATP1A3, ATP1A4, ATP1B1, ATP1B2, ATP1B3, FXYD2 [PMID 1309946, 1325650, 2430951, 2477373, 2559024, 2838329 and 51 more].
- CYP1A2 catalyses a step that precedes the step catalysed by CYP2D6 [PMID 21277363, 28478157, 31629065].
- CYP2C19 catalyses a step that precedes the step catalysed by CYP2D6 [PMID 28478157, 31629065].
- CYP3A4 catalyses a step that precedes the step catalysed by CYP2D6 [PMID 24246759, 28478157, 31629065].
- imipramine is consumed under control of CYP1A2 [PMID 11714871, 15286053, 15922009]; CYP2C19 [PMID 15286053, 15922009]; CYP2D6 [PMID 15286053, 15687478]; CYP3A4 [PMID 15922009].
- 2-hydroxyimipramine is used to produce 2-Hydroxy-imipramine glucuronide.
- imipramine is used to produce 2-hydroxyimipramine, desipramine, formaldehyde.
- CYP1A2 controls production of formaldehyde [PMID 8553685]; desipramine.
- CYP2C19 controls production of formaldehyde [PMID 15616152]; desipramine.
- CYP2D6 controls production of 2-hydroxyimipramine.
- CYP3A4 controls production of formaldehyde [PMID 9586962]; desipramine.
- Each of ABCC8, KCND2, KCNE2, KCNH2, KCNIP2 controls transport of the chemical potassium(1+) [PMID 9023774, 9230439, 9452476, 9831708, 10025409, 10219239 and 51 more].
- ALG10B controls transport of the chemical potassium(1+).
- Each of CACNA1A, CACNB1, GRIN1, GRIN2A, ORAI1 controls transport of the chemical calcium(2+) [PMID 1309948, 2457808, 2844759, 5961668, 6218823, 8107964 and 49 more].
- Each of CACNA1C, CACNA2D2 controls transport of the chemical calcium(2+) [PMID 1309948, 2457808, 2844759, 5961668, 6218823, 7641683 and 63 more].
- Each of CACNA1G, CACNA1H, GRIN3A, KCNQ2, KCNQ3, KCNQ4, KCNQ5 controls transport of the chemical calcium(2+).
- Each of CHRNA4, CHRNB2 controls transport of the chemical sodium(1+) [PMID 1309946, 1325650, 7720699, 8626462, 8987816, 9037075 and 38 more]; potassium(1+); calcium(2+) [PMID 1309948, 2457808, 2844759, 5961668, 6218823, 8107964 and 49 more].
- Each of SCN10A, SCN1B, SCN5A controls transport of the chemical sodium(1+) [PMID 1309946, 1325650, 7720699, 8626462, 8987816, 9037075 and 38 more].
- Each of SNTA1, SNTB1, SNTB2 controls transport of the chemical sodium(1+).
- Found in complexes with one another: ATP1A1, ATP1A2, ATP1A3, ATP1A4, ATP1B1, ATP1B2, ATP1B3, FXYD2 [PMID 14681455, 18075585, 19542013, 21228272, 25772291, 35803952 and 1 more].
- Found in complexes with one another: CACNA1A, CACNA2D2, CACNB1.
- Found in complexes with one another: GRIN1, GRIN2A, GRIN3A [PMID 14681455, 18184566, 19793963, 22246434, 24386575, 25556790 and 1 more].
- Found in complexes with one another: CHRNA4, CHRNB2 [PMID 12202488].
- Found in complexes with one another: KCND2, KCNIP2 [PMID 11747815, 14681455].
- Found in complexes with one another: SCN10A, SCN1B.

Genes (40): ABCC8, ALG10B, ATP1A1, ATP1A2, ATP1A3, ATP1A4, ATP1B1, ATP1B2, ATP1B3, CACNA1A, CACNA1C, CACNA1G, CACNA1H, CACNA2D2, CACNB1, CHRNA4, CHRNB2, CYP1A2, CYP2C19, CYP2D6, CYP3A4, FXYD2, GRIN1, GRIN2A, GRIN3A, KCND2, KCNE2, KCNH2, KCNIP2, KCNQ2, KCNQ3, KCNQ4, KCNQ5, ORAI1, SCN10A, SCN1B, SCN5A, SNTA1, SNTB1, SNTB2
Small molecules (8): 2-Hydroxy-imipramine glucuronide; 2-hydroxyimipramine; calcium(2+); desipramine; formaldehyde; imipramine; potassium(1+); sodium(1+)

Pathway: Imipramine Action Pathway